MNXR96285: Mb biomass 30

Reaction: 0.799 diphosphate + 29.998 ADP + 30 phosphate = BIOMASS + 5e-05 NADH + 5e-06 Coenzyme F390 (guanosine) + 0.1489 UTP + 5e-06 Coenzyme F390 (adenosine) + 0.2222 GTP + 0.1379 CTP + 6.1e-05 (6S)-5,6,7,8-tetrahydrofolate + 5e-05 acetyl-CoA + 3e-06 succinyl-CoA + 0.5621 L-alanine + 0.493 L-leucine + 0.001349 2,3-O-phytanyl-sn-glycero-1-phosphoserine + 0.1037 L-histidine + 0.2638 L-asparagine + 0.2419 L-proline + 0.0262 putrescine + 0.3755 L-lysine + 0.2638 L-aspartate + 0.2776 L-threonine + 0.02362 5,6,7,8-tetrahydrosarcinapterin + 0.0047 sym-homospermidine + 0.4631 L-valine + 0.03312 dATP + 0.6704 glycine + 0.02153 dGTP + 0.02153 dCTP + 0.288 L-glutamine + 0.03312 dTTP + 0.02056 coenzyme M + 30.1846 ATP + 0.002698 2,3-O-phytanyl-sn-glycero-1-phospho-myo-inositol + 0.00474 Adenosylcobalamin-HBI + 2.6e-05 Coenzyme ferredoxin 420-3 + 0.000374 Coenzyme ferredoxin 420-4 + 0.000299 Coenzyme ferredoxin 420-5 + 1.1e-05 Coenzyme ferredoxin 420-6 + 0.00013 NADP(+) + 0.000674 2,3-bis-O-phytanyl-sn-glycero-1-phosphoethanolamine + 0.002698 2-O-(3'-hydroxy)phytanyl-3-O-phytanyl-sn-glycero-l-phosphoethanolamine + 0.01349 2-O-(3'-hydroxyl)phytanyl-3-O-phytanyl-sn-glycero-1-phospho-1'-myo-inositol + 1e-06 Coenzyme ferredoxin 420-7 + 0.002 Coenzyme F430 + 6e-06 CoA + 0.001 AMP + 0.3179 L-isoleucine + 4.3e-05 Coenzyme ferredoxin 420-2 (oxidized) + 0.2361 L-serine + 0.01619 Glucosaminyl archaetidyl-myo-inositol + 0.1002 L-cysteine + 0.01543 Glycogen + 0.0004 NADPH + 0.1682 L-methionine + 0.3237 L-arginine + 0.288 L-glutamate + 0.0622 L-tryptophan + 0.2027 L-phenylalanine + 0.1509 L-tyrosine + 0.00215 NAD(+) + 0.01147 2-O-(3'-hydroxy)phytanyl-3-O-phytanyl-sn-glycero-l-phosphoserine + 0.000674 archaetidylglycerol + 0.01012 2-O-(3'-hydroxy)phytanyl-3-O-phytanyl-sn-glycerol-1-phospho-3'-sn-glycerol + 0.0005 coenzyme B + 30 H2O
Not balanced or not checked.

The same reaction in each source database:
- BiGG BIOMASS_Mb_30 (Mb biomass 30): 29.998 ADP C10H12N5O10P2 + 29.99755 H+ + 30 Phosphate + 0.799 Diphosphate = BIOMASS + 5e-05 Acetyl-CoA + 0.5621 L-Alanine + 0.001 AMP C10H12N5O7P + 0.3237 L-Arginine + 0.2638 L-Asparagine + 0.2638 L-Aspartate + 30.1846 ATP C10H12N5O13P3 + 6e-06 Coenzyme A + 0.1379 CTP C9H12N3O14P3 + 0.1002 L-Cysteine + 0.03312 DATP C10H12N5O12P3 + 0.02153 DCTP C9H12N3O13P3 + 0.02153 DGTP C10H12N5O13P3 + 0.03312 DTTP C10H13N2O14P3 + 0.288 L-Glutamine + 0.288 L-Glutamate + 0.6704 Glycine + 0.01543 Glycogen C6H10O5 + 0.2222 GTP C10H12N5O14P3 + 30 H2O H2O + 0.1037 L-Histidine + 0.3179 L-Isoleucine + 0.493 L-Leucine + 0.3755 L-Lysine + 0.1682 L-Methionine + 0.00215 Nicotinamide adenine dinucleotide + 5e-05 Nicotinamide adenine dinucleotide - reduced + 0.00013 Nicotinamide adenine dinucleotide phosphate + 0.0004 Nicotinamide adenine dinucleotide phosphate - reduced + 0.2027 L-Phenylalanine + 0.2419 L-Proline + 0.0262 Putrescine + 0.2361 L-Serine + 3e-06 Succinyl-CoA + 6.1e-05 5,6,7,8-Tetrahydrofolate + 0.2776 L-Threonine + 0.0622 L-Tryptophan + 0.1509 L-Tyrosine + 0.1489 UTP C9H11N2O15P3 + 0.4631 L-Valine + 0.00474 Adenosylcobalamin-HBI + 0.002698 2,3-O-phytanyl-sn-glycero-1-phospho-myo-inositol + 0.01619 Glucosaminyl archaetidyl-myo-inositol + 0.001349 2,3-O-phytanyl-sn-glycero-1-phosphoserine + 0.000674 2,3-O-phytanyl-sn-glycero-1-phosphoethanolamine + 0.000674 2,3-di-O-phytanyl-sn-glycerol-1-phospho-3'-sn-glycerol + 5e-06 Coenzyme F390 (adenosine) + 4.3e-05 Coenzyme ferredoxin 420-2 (oxidized) + 5e-06 Coenzyme F390 (guanosine) + 0.0005 Coenzyme b + 0.02362 Tetrahydrosarcinapterin + 0.02056 Coenzyme m + 0.002 Coenzyme F430 + 2.6e-05 Coenzyme ferredoxin 420-3 + 0.000374 Coenzyme ferredoxin 420-4 + 0.000299 Coenzyme ferredoxin 420-5 + 1.1e-05 Coenzyme ferredoxin 420-6 + 1e-06 Coenzyme ferredoxin 420-7 + 0.01147 2-O-(3'-hydroxy)phytanyl-3-O-phytanyl-sn-glycero-l-phosphoserine + 0.002698 2-O-(3'-hydroxy)phytanyl-3-O-phytanyl-sn-glycero-l-phosphoethanolamine + 0.01012 2-O-(3'-hydroxy)phytanyl-3-O-phytanyl-sn-glycerol-1-phospho-3'-sn-glycerol + 0.01349 2-O-(3'-hydroxyl)phytanyl-3-O-phytanyl-sn-glycero-1-phospho-myo-inositol + 0.0047 Sym-Homospermidine
